yfeKS
Escherichia coli K-12 MG1655, RegulonDB 14.5

Location: 2537342-2538483, forward strand
Promoter sequences: the transcription start is the capital letter

Genes in order:
1. yfeK (b2419): DUF5329 domain-containing protein YfeK
2. yfeS (b2420): PF05406 family protein YfeS

Transcription units:
- yfeK, yfeS, from promoter yfeKp (sigma24), start -27 from yfeK, sequence ccgatgatcctcatcgtaatccaaccgaaactttacctgattctggcagtcaaatcggctAtcacaaaacaaggataaggt. Weak evidence, PMID 16336047.
